MNXR133586: methylamine dehydrogenase (amicyanin)

Reaction: Reduced acceptor + NH4(+) + pentanal = pentylamine + Acceptor + H2O
Not balanced or not checked.
Compounds:
- Reduced acceptor (MNXM1102420; sabiorkM:3063)
- NH4(+) (MNXM729302; chebi:28938), H4N, charge 1, SMILES [H][N+]([H])([H])[H]
- pentanal (MNXM730613; chebi:84069), C5H10O, charge 0, SMILES CCCCC=O
- pentylamine (MNXM63639; chebi:195516), C5H14N, charge 1, SMILES CCCCC[NH3+]
- Acceptor (MNXM8975; keggC:C00028)
- H2O (WATER; mnx:WATER), H2O, charge 0, SMILES [H]O[H]
EC numbers: 1.4.9.1 (methylamine dehydrogenase (amicyanin))

The same reaction in each source database:
- SABIO-RK 7964: H2O + Acceptor + Amylamine = NH3 + Reduced acceptor + Pentanal
